vazabitide A biosynthetic gene cluster from Streptomyces sp. SANK 60404 (MIBiG BGC0001818)

Organism: Streptomyces sp. SANK 60404 (NCBI taxon 1213862)
Biosynthetic class: NRPS, Type I
Locus: LC072720.1
Annotation: completeness unknown, quality questionable.

Compounds
- vazabitide A: C12H21N3O4, 271.1532 Da; SMILES CC(C)[C@H](N)C(=O)NC(C1CC(O)C2CN12)C(O)=O; database ids npatlas:NPA012786

Assembly line
Modules named Unk have no recorded position, so they may be out of order or listed twice.
Module Unk01 on vzb7 (NRPS type1): adenylation selecting (2S,6R)-diamino-(5R,7)-dihydroxy-heptanoic acid [Sequence-based prediction; Structure-based inference; Knock-out studies]
Module Unk02 on vzb15 (NRPS type1): adenylation selecting valine [Sequence-based prediction; Structure-based inference]

Genes, in cluster order
- vzb0 (BAV57436.1): putative membrane protein
- vzb1 (BAV57437.1): MerR-family transcriptional regulator. predicted role: regulatory
- vzb2 (BAV57438.1): putative ligase/carboxylase. predicted role: biosynthetic, additional; domains ATP-grasp_3
- vzb3 (BAV57439.1): branched-chain amino acid transporter
- vzb4 (BAV57440.1): branched-chain amino acid transporter
- vzb5 (BAV57441.1): acyl-CoA dehydrogenase. predicted role: biosynthetic, additional; domains Acyl-CoA_dh_N, Acyl-CoA_dh_1
- vzb6 (BAV57442.1): pimeloyl-CoA dehydrogenase. predicted role: biosynthetic, additional; domains Acyl-CoA_dh_N, Acyl-CoA_dh_M, Acyl-CoA_dh_1
- vzb7 (BAV57443.1): NRPS (C-A-PCP-TE). predicted role: biosynthetic; domain order Condensation_LCL - AMP-binding - PCP - Thioesterase
- vzb8 (BAV57444.1): PCP domain protein. predicted role: biosynthetic, additional; domain order PP-binding
- vzb9 (BAV57445.1): Glutamine--scyllo-inositol transaminase. predicted role: biosynthetic, additional; domain order Beta_elim_lyase
- vzb10 (BAV57446.1): hypothetical protein
- vzb11 (BAV57447.1): hypothetical protein
- vzb12 (BAV57448.1): GCN5-related N-acetyltransferase
- vzb13 (BAV57449.1): peptidase M20. predicted role: biosynthetic, additional
- vzb14 (BAV57450.1): thioesterase. predicted role: biosynthetic, additional; domain order Thioesterase
- vzb15 (BAV57451.1): NRPS (A-PCP). predicted role: biosynthetic; domain order AMP-binding - PCP
- vzb16 (BAV57452.1): MbtH. predicted role: biosynthetic, additional
- vzb17 (BAV57453.1): LuxR family transcriptional regulator. predicted role: regulatory
- vzb18 (BAV57454.1): sulfate adenylyltransferase. predicted role: biosynthetic, additional
- vzb19 (BAV57455.1): sulfate adenylyltransferase
- vzb20 (BAV57456.1): adenylylsulfate kinase
- vzb21 (BAV57457.1): hypothetical protein
- vzb22 (BAV57458.1): LysW
- vzb23 (BAV57459.1): LysX. predicted role: biosynthetic, additional; domains ATP-grasp_3, RimK
- vzb24 (BAV57460.1): LysY. predicted role: biosynthetic, additional
- vzb25 (BAV57461.1): LysZ. predicted role: biosynthetic, additional
- vzb26 (BAV57462.1): LysK. predicted role: biosynthetic, additional
- vzb27 (BAV57463.1): Transketolase N-terminal domain protein. predicted role: biosynthetic, additional; domains DXP_synthase_N
- vzb28 (BAV57464.1): Transketolase C-terminal domain protein. predicted role: biosynthetic, additional
- vzb29 (BAV57465.1): transcriptional regulator
- vzb30 (BAV57466.1): hypothetical protein
- vzb31 (BAV57467.1): aldehyde dehydrogenase. predicted role: biosynthetic, additional; domains Aldedh
- vzb32 (BAV57468.1): helix-turn-helix domain protein
- vzb33 (BAV57469.1): hypothetical protein
- vzb34 (BAV57470.1): regulator
- vzb35 (BAV57471.1): putative regulator
- vzb36 (BAV57472.1): 30S ribosomal protein S18
- vzb37 (BAV57473.1): cobalamin synthesis CobW domain containing protein. predicted role: biosynthetic, additional
- vzb38 (BAV57474.1): 50S ribosomal protein L31 type B
- vzb39 (BAV57475.1): 50S ribosomal protein L33
- vzb40 (BAV57476.1): 50S ribosomal protein L28
- vzb41 (BAV57477.1): 30S ribosomal protein S14
- vzb42 (BAV57478.1): membrane protein
- vzb43 (BAV57479.1): hypothetical protein
- vzb44 (BAV57480.1): hypothetical protein
- vzb45 (BAV57481.1): DNA polymerase I

References: PMID 28288097